Effect of Amino Acids on Wound Healing: A Systematic Review and Meta-Analysis on Arginine and Glutamine
The Effect of Amino Acids on Wound Healing: A Systematic Review and Meta-Analysis on Arginine and Glutamine. Elena Arribas-López, et al. Nutrients. 2021 Aug;13(8):2498. PMC8399682, F2

Metabolism of L-Arginine to produce NO and metabolites involved in the wound healing process. Arginine can be catabolized via the NO synthase pathway. Here, L-Arginine can be converted to L-ornithine and urea by arginase I. Then, by the action of ornithine aminotransferase, ornithine is transformed into proline, which is needed for collagen synthesis. L-ornithine can also be converted to polyamines, which are required for cell proliferation by ornithine decarboxylase [].

Possible Homo sapiens genes, matched automatically to the figure's text: OAT
